Cadmium Chloride
Platichthys flesus, Comparative Toxicogenomics Database, MeSH D019256

Cadmium Chloride results in decreased expression of mRNA:
- ABHD6, ACADS, ACP1, ACP7, AGXT, AK3, AMBP, ANAPC11, APN, APOC1, APOC2, APOD, APOE, ARHGAP19, ATIC, ATP5F1A, ATP5PB, ATP6V0E1, B2M, BBOX1, BTD, BTF3, BTNL2, C8G, CALM1, CBLIF, CBS, CCNG1, CCNH, CD3G, CD59, CD74, CDA, CDC73, CDKN3, CEBPA, CEL, CELA2A, CELSR1, CETN2, CETP, CFAP20, CFB, CHCHD3, CLDN15, CLEC10A, CLEC4D, CNOT10, COMTD1, COPE, COPS4, CORO1A, COX1, COX4I2, COX5B, COX6C, COX7C, CP, CPA1, CPB1, CPNE3, CPVL, CST3, CSTB, CTRC, CTSV, CUTA, CUTC, CUX1, CYP2F2, CYTB, DARMIN.L, DDX3X, DHRS4, DHX38, DIABLO, DYNLRB1, EIF3E, EIF4G2, EIF4G3, ESRP1, FBL, FBP1, FGB, FIS1, FKBP15, FLAD1, FTCD, FUCA1, FXYD3, GABARAPL2, GCHFR, GEMIN2, GLDC, GNG5, GPX1, GPX4, GRCC10, GSPT1, GTF2B, H2AZ2, H2BC3, H3C13, HAAO, HADH, HARS1, HBZ, HDAC1, HOXC9, HSD17B12B, IFI27L2, IL6ST, INSIG1, ITM2B, JAKMIP1, KCTD12.2, KMT2B, KRTCAP2, LAMTOR2, LMAN1, LRP2, MAGOH, MAPK12, MAPKAP1, MARCHF2, MBNL1, MED10, MED20, MED29, MERTK, MGST1, MICU2, MPC1, MRPS6, MSMB, MYL12A, NAA10, NACA, NAGA, NDUFS3, NIT1, NLRC3, NME7, NMRK2, NR5A2, OAZ1, P3H2, PARP14, PHB2, PIGN (PMID 18804290)
- PLAC8, PLEKHO1, PLEKHO2, PMT, POMK, PPA2, PPAT, PPIF, PPP6C, PRF1, PRKAB1, PRMT1, PSMA4, PSMB8, PSMB9, PSMC5, PTGDS, PYGL, RAB8B, RACK1, RB1CC1, RBM25, REEP5, RHOA, RMDN1, RPL13, RPL24, RPL27, RPL31, RPL37, RPL39, RPL6, RPS2, S100A14, SDC2, SEC61A1, SHMT1, SLC1A6, SLC36A1, SLC4A2, SND1, SPCS1, SPCS3, SRSF3, ST13, STARD3NL, STEAP4, SULT5A1, SUMF2, TBPL1, TCN2, TIMM23, TJP1, TMT1A.1, TOMM40, TOMM7, TRAPPC1, TSPAN1, TSPAN3, UBC, UBE2IA, UBE2L3, UBE2Q2, UBE2R2, UBL4A, UROC1, USP14, VAMP8, VTN, VTNB, ZCRB1, ZFP36L2, ZNF234, ZNG1C, ZNHIT1 (PMID 18804290)
- CYP1A, PON2 (PMID 16624402)

Cadmium Chloride results in increased expression of mRNA:
- ABCB1, ADD3, AIF1, ALAS1, ALDH, ALDH2, ALOX12, APEX1, AQP, ARL6IP1, ATAD1, ATG16L1, ATP5IF1, BHMT, BIRC5A, C5, C9, CACYBP, CANX, CAPNS1, CATS, CBR1, CCL3, CCND2, CCT4, CD22, CDK1, CHCHD2, CNFN, COX7A2, COX8C, CPSF1, CRK, CRYAB, CTSS, CYP2K5, CYP2K6, DAZAP2, DESI2, DHX8, DNAJB1, DNAJC1, DNAJC4, DPH5, EEA1, EEF1B2, EEF1D, EIF3H, EIF4EBP3, FHIT, GPT2, GRHPR, GTF2A2, HBA1, HLA-DRB5, HNMT, HNRNPAB, HNRNPR, HS90B, HSD17B10, HSPBP1, IGSF5, IL12RB2, IL16, ISOC2, ITIH2, ITIH3, JOSD2, KLF2A, LAMTOR5, LMBRD2, LMO2, LRG1, LSM12, MAN1C1, MFF, MMP9, MPHOSPH6, MRPL13, MRPL4, NARS1, ND3, NDUFA5, NDUFB6, NDUFC2, NFATC2IP, NPM1, NUDT7, OST4, OTUB1, PDIA4, PIN1, PLEC, POLR2D, POLR2H, PPIL1, PPP6R2, PRDX1, PRR15L, PSMA7, PSMB1, PSMB7, PSMD12, RAPGEF2, RBP2, RCL1, RPL17, RPL18, RPL23, RPL3, RPL5, RPS14, RPS16, RPS18, RPS21, RRAGC, S100A1, SAT1, SELENBP1, SELENOF, SEPHS2, SETDB1, SETMAR, SLC25A3, SLC35D1, SLC6A19, SNU13, SPC24, SSR3, STIP1, SUCLG1, SUMO2, SYNCRIP, TAF13, TCRA, TM4SF4, TM4SF5, TMPRSS2, TNRC6C, TOMM20, TRPM2, TSP_03031, TTR, TUBA4A, TUBB4B, TXNL1, UFC1, UQCR11, ZNF226, ZWINT (PMID 18804290)
- CYCS, FOS, RAN, SOD1, TXN (PMID 16624402)

Cadmium Chloride affects the expression of mRNA:
- 1-SF, ABHD16A, ACAA2, ACTB, AHSG, ANXA1, ARPC4, ARRDC3, AS3MT, BLNK, BLVRA, C1R, C3, CCR9, CELA3B, CFI, CLEC4F, COA8, COMMD1, CTRB, CUL3, CXCL8, CYBA, CYP3A4, DERL2, DHX29, DLD, EIF3B, EIF4EBP1, F2, FGA, FGG, FTH1, GCSH, GPAT3, GRTP1, GSTT3, HAMP, HBE1, HNF1B, HPRT1, HSP7C, ID1, ID2, IER5L, IGLL1, IK, IMPA1, IQGAP2, KRT18, KYNU, MAD2L1, MAP3K7, MESR6, MGST3, MKNK2, MR1, MRC1, MRPL14, MYCBP, NAA38, NCF2, NR1D1, NT5C3A, NUDCD1, PDLIM1, PFDN1, PHF20, PITPNB, PNP, POLR1F, POLR2F, PROC, PRPF40A, PSMD6, PTS, RASL11B, RBM12, RHOU, RPL13A, RPLP1, RPS12, RPS27, RPS5, RPS7, S100A13, SERPING1, SF3B6, SIX6, SLC22A7, SLC30A1, SNRNP27, TAF10, TALDO1, TIMM9, TKT, TM9SF2, TNFRSF13B, TP53RK, TSPAN8, TSPO, TXK, UBE2V2, UBL5, UPP2, VMO1, VPS45 (PMID 18804290)
